Organism: Drosophila melanogaster

Steps in order:

Reaction 1: FT binds to DS in an adjacent cell
The transmembrane non-classical cadherin Fat (FT) binds extracellularly to the transmembrane non-classical cadherin Dachsous (DS) in adjacent cells.
Equation: FT + DS => DS:FT
Location: plasma membrane
Where:
  DS:FT = complex of FT, DS
Evidence (PubMed): 15240556, 16687445, 12540853, 11893338
Next: step 4, step 2
Leads on, in another pathway, to: DCO binds to FT

Reaction 2: Extracellular domains of STAN bind to each other in adjacent cells
The seven-pass transmembrane atypical cadherin Starry Night (STAN) aka Flamingo is known to mediate homophilic protein-protein interaction.
Equation: 2 STAN => STAN dimer
Location: plasma membrane
Where:
  STAN dimer = complex of 2 STAN
Evidence (PubMed): 12015972, 10490098, 12642492, 12941693, 12756182
Next: step 3
Leads on, in another pathway, to: PK binds to DSH; DGO binds to PK

Reaction 3: FZ and VANG bind to STAN homodimer
The seven-pass transmembrane protein Frizzled (FZ) and the four-pass transmembrane protein Van Gogh (VANG) aka Strabismus (Stbm) bind to opposite ends of the seven-pass transmembrane atypical cadherin Starry Night (STAN) aka Flamingo homodimer. In the case of VANG, this interaction is to the C-terminal domain of STAN. Additionally, there's a possibility of a direct interaction between FZ and VANG.
Equation: VANG + STAN dimer + FZ => VANG:STAN dimer:FZ
Location: plasma membrane
Where:
  VANG:STAN dimer:FZ = complex of VANG, STAN dimer, FZ
Evidence (PubMed): 18804371, 18849982, 18555784
Leads on, in another pathway, to: DSH binds to FZ at the plasma membrane

Reaction 4: GUG binds to FT
The transcriptional repressor Grunge (GUG) aka Atro binds to the intracellular domain of Fat (FT) reinforcing the corresponding strong genetic interaction evidence. GUG like FT is specifically required in the R3 photoreceptor.
Equation: DS:FT [plasma membrane] + GUG [cytosol] => DS:FT:GUG [plasma membrane]
Where:
  DS:FT:GUG = complex of FT, GUG, DS
Evidence (PubMed): 12506006

Participating genes (6): Gug, Vang, ds, ft, fz, stan

Pathway: Homo-/heterophilic binding of transmembrane components
Reactome R-DME-350379

Parent pathway: Planar Cell Polarity pathway

Spatzle (SPZ) dimer binding leads to Toll (TL) receptor homodimerisation and activation.
Evidence (PubMed): 17563758, 17574020